An enzyme class
Reactions measured:
- 2 Geranylgeranyl diphosphate <-> H+ + Diphosphate + Prephytoene diphosphate
- H+ + NADPH + Prephytoene diphosphate <-> NADP+ + Diphosphate + cis-Phytoene
- Prephytoene diphosphate <-> Diphosphate + Phytoene
- 2 Geranylgeranyl diphosphate <-> 2 Diphosphate + Phytoene

EC 2.5.1.32, phytoene synthase (SABIO-RK enzyme)
Other names: geranylgeranyl-diphosphate:geranylgeranyl-diphosphate geranylgeranyltransferase; prephytoene-diphosphate synthase; phytoene synthetase; PSase; geranylgeranyl-diphosphate geranylgeranyltransferase
Class: Transferases > Transferring alkyl or aryl groups, other than methyl groups > Transferring alkyl or aryl groups, other than methyl groups